2-amino-5-chlorophenol 1,6-dioxygenase
Rhea reaction RHEA:37543

Enzyme classification: EC 1.13.11.76, 2-amino-5-chlorophenol 1,6-dioxygenase
Equation: 2-amino-5-chlorophenol + O2 = 2-amino-5-chloromuconate 6-semialdehyde
Left side:
- 2-amino-5-chlorophenol: CHEBI:75051; formula C6H6ClNO, charge 0; SMILES Nc1ccc(Cl)cc1O
- O2 [dioxygen]: CHEBI:15379; formula O2, charge 0; SMILES O=O
Right side:
- 2-amino-5-chloromuconate 6-semialdehyde [2-amino-5-chloro-cis,cis-muconate 6-semialdehyde zwitterion]: CHEBI:75057; formula C6H6ClNO3, charge 0; SMILES [NH3+]/C(=C/C=C(/Cl)C=O)C(=O)[O-]
Reaction SMILES (left to right): NC1=C(O)C=C(Cl)C=C1.O=O>>[H]C(=O)/C(Cl)=C\C=C(\[NH3+])C(=O)[O-]
Status: approved, chemically balanced.
Cross-references: MetaCyc RXN-8836; KEGG R10521

Enzymes curated in Swiss-Prot (1 proteins, 1 organisms):
- Comamonas testosteroni (Pseudomonas testosteroni): cnbCb, 2-aminophenol 1,6-dioxygenase subunit beta (Q6J1Z6; experimental; PMID:15580337)

Literature: PMID:15580337
